Organism: Homo sapiens

Regulation collected from pathway and interaction resources:
1. FOXP3 (Forkhead box protein P3) regulates transcription of [this gene product] [HTRIdb; PMID 20554955]

Intercellular roles and location: intracellular, plasma membrane, transmembrane

Target: TLCD2
Identifier: A6NGC4
Protein name: TLC domain-containing protein 2